New insights into the prognosis of intraocular malignancy: Interventions for association mechanisms between cancer and diabetes
New insights into the prognosis of intraocular malignancy: Interventions for association mechanisms between cancer and diabetes. Lingwen Gu, et al. Front Oncol. 2022;12:958170. PMC9393514, F2

The potential treatments for intraocular malignancy by intervening the pathogenic factors of diabetes. GLUT1 inhibitors as well as GLUT1 antibodies inhibit tumor cell growth by limiting glucose translocated into the cell. Treatments targeting glycolytic enzymes inhibit glucose metabolism and tumorigenesis, including miR-216a-5p (the HK2 inhibitor), SOX-10 knockdown (GAPDHS suppression), and 2-DG and 2-FG (glycolytic inhibitors). Anti-IGF-1R antibody, IGF-1R inhibitor (such as pristimerin), PI3K/AKT inhibitors, FoxO3a overexpression, and miR-98 upregulation exert antitumor function by limiting IGF-1R and IGF-1/IGF-1R signaling pathway. Insulin sensitizer (such as metformin) and adiponectin treatment are considered potential approaches for treating intraocular malignancies by improving insulin resistance. →, activation; ⊥, inhibition.
